Ro 16-6491
Rattus norvegicus, Comparative Toxicogenomics Database, MeSH C051040

Ro 16-6491 results in decreased activity of protein:
- Maob (PMID 20875051)

Interactions in context:
- [Ro 16-6491 results in decreased activity of MAOB protein] which results in decreased susceptibility to Dopamine (PMID 20875051)
